 D-3-phosphoglycerate dehydrogenase / α-ketoglutarate reductase (D-3-phosphoglycerate dehydrogenase, serA, UniProt P0A9T0)

Organism: Escherichia coli K-12
EC: 1.1.1.95
Copies in the complex: 4

Reactions catalysed
3-Phosphoglyceric acid + NAD => NADH + Hydrogen Ion + Phosphohydroxypyruvic acid